1,6-anhydro-N-acetylmuramate degradation in Yersinia pestis (strain Pestoides F)

Class: Amino-sugar metabolism

Member: Anhydro-N-acetylmuramic acid kinase, gene anmK (YPDSF_0774), UniProt A4TIR8, EC 2.7.1.170
  1,6-anhydro-N-acetyl-beta-muramate + ATP + H2O = N-acetyl-D-muramate 6-phosphate + ADP + H(+) [RHEA:24952]
  Evidence for the pathway: by sequence model
Member: N-acetylmuramic acid 6-phosphate etherase, gene murQ (YPDSF_2268), UniProt A4TMY1, EC 4.2.1.126
  N-acetyl-D-muramate 6-phosphate + H2O = N-acetyl-D-glucosamine 6-phosphate + (R)-lactate [RHEA:26410]
  Function: Specifically catalyzes the cleavage of the D-lactyl ether substituent of MurNAc 6-phosphate, producing GlcNAc 6-phosphate and D-lactate. Together with AnmK, is also required for the utilization of anhydro-N-acetylmuramic acid (anhMurNAc) either imported from the medium or derived from its own cell wall murein, and thus plays a role in cell wall recycling.
  Evidence for the pathway: by sequence model
